Equation: UDP-N-acetyl-alpha-D-muramoyl-L-alanyl-gamma-D-glutamyl-L-lysyl-D-alanyl-D-alanine + di-trans,octa-cis-undecaprenyl phosphate = Mur2Ac(oyl-L-Ala-gamma-D-Glu-L-Lys-D-Ala-D-Ala)-di-trans,octa-cis-undecaprenyl diphosphate + UMP
Left side:
- UDP-N-acetyl-alpha-D-muramoyl-L-alanyl-gamma-D-glutamyl-L-lysyl-D-alanyl-D-alanine [UDP-N-acetyl-α-D-muramoyl-L-alanyl-γ-D-glutamyl-L-lysyl-D-alanyl-D-alaninate(3−)]: CHEBI:70758; formula C40H62N9O26P2, charge -3; SMILES CC(=O)N[C@H]1[C@@H](OP(=O)([O-])OP(=O)([O-])OC[C@H]2O[C@@H](n3ccc(=O)[nH]c3=O)[C@H](O)[C@@H]2O)O[C@H](CO)[C@@H](O)[C@@H]1O[C@H](C)C(=O)N[C@@H](C)C(=O)N[C@H](CCC(=O)N[C@@H](CCCC[NH3+])C(=O)N[C@H](C)C(=O)N[C@H](C)C(=O)[O-])C(=O)[O-]
- di-trans,octa-cis-undecaprenyl phosphate [ditrans,polycis-undecaprenyl phosphate(2−)]: CHEBI:60392; formula C55H89O4P, charge -2; SMILES CC(C)=CCC/C(C)=C/CC/C(C)=C/CC/C(C)=C\CC/C(C)=C\CC/C(C)=C\CC/C(C)=C\CC/C(C)=C\CC/C(C)=C\CC/C(C)=C\CC/C(C)=C\COP(=O)([O-])[O-]
Right side:
- Mur2Ac(oyl-L-Ala-gamma-D-Glu-L-Lys-D-Ala-D-Ala)-di-trans,octa-cis-undecaprenyl diphosphate [undecaprenyldiphosphonato-N-acetylmuramoyl-L-alanyl-D-γ-glutamyl-L-lysyl-D-alanyl-D-alanine(3−)]: CHEBI:60032; formula C86H140N7O21P2, charge -3; SMILES CC(=O)N[C@H]1[C@@H](OP(=O)([O-])OP(=O)([O-])OC/C=C(/C)CC/C=C(/C)CC/C=C(/C)CC/C=C(/C)CC/C=C(/C)CC/C=C(/C)CC/C=C(/C)CC/C=C(/C)CC/C=C(\C)CC/C=C(\C)CCC=C(C)C)O[C@H](CO)[C@@H](O)[C@@H]1O[C@H](C)C(=O)N[C@@H](C)C(=O)N[C@H](CCC(=O)N[C@@H](CCCC[NH3+])C(=O)N[C@H](C)C(=O)N[C@H](C)C(=O)[O-])C(=O)[O-]
- UMP [uridine 5'-monophosphate(2−)]: CHEBI:57865; formula C9H11N2O9P, charge -2; SMILES O=c1ccn([C@@H]2O[C@H](COP(=O)([O-])[O-])[C@@H](O)[C@H]2O)c(=O)[nH]1
Reaction SMILES (left to right): CC(=O)N[C@H]1[C@@H](OP(=O)([O-])OP(=O)([O-])OC[C@H]2O[C@@H](N3C=CC(=O)NC3=O)[C@H](O)[C@@H]2O)O[C@H](CO)[C@@H](O)[C@@H]1O[C@H](C)C(=O)N[C@@H](C)C(=O)N[C@H](CCC(=O)N[C@@H](CCCC[NH3+])C(=O)N[C@H](C)C(=O)N[C@H](C)C(=O)[O-])C(=O)[O-].CC(C)=CCC/C(C)=C/CC/C(C)=C/CC/C(C)=C\CC/C(C)=C\CC/C(C)=C\CC/C(C)=C\CC/C(C)=C\CC/C(C)=C\CC/C(C)=C\CC/C(C)=C\COP(=O)([O-])[O-]>>CC(=O)N[C@H]1[C@@H](OP(=O)([O-])OP(=O)([O-])OC/C=C(/C)CC/C=C(/C)CC/C=C(/C)CC/C=C(/C)CC/C=C(/C)CC/C=C(/C)CC/C=C(/C)CC/C=C(/C)CC/C=C(\C)CC/C=C(\C)CCC=C(C)C)O[C@H](CO)[C@@H](O)[C@@H]1O[C@H](C)C(=O)N[C@@H](C)C(=O)N[C@H](CCC(=O)N[C@@H](CCCC[NH3+])C(=O)N[C@H](C)C(=O)N[C@H](C)C(=O)[O-])C(=O)[O-].O=C1C=CN([C@@H]2O[C@H](COP(=O)([O-])[O-])[C@@H](O)[C@H]2O)C(=O)N1
Status: approved, chemically balanced.

Enzymes curated in Swiss-Prot (80 proteins, 80 organisms):
- Staphylococcus aureus (strain NCTC 8325 / PS 47): mraY (Q2FZ93; experimental; PMID:4208473)
- Enterococcus faecalis (strain ATCC 700802 / V583): mraY (O07107; by sequence model)
- Enterococcus hirae: mraY (O07668; by sequence model)
- Lacticaseibacillus paracasei (strain ATCC 334 / BCRC 17002 / CCUG 31169 / CIP 107868 / KCTC 3260 / NRRL B-441) (Lactobacillus paracasei): mraY (Q039R9; by sequence model)
- Lactiplantibacillus plantarum (strain ATCC BAA-793 / NCIMB 8826 / WCFS1) (Lactobacillus plantarum): mraY (Q88V79; by sequence model)
- Lactobacillus acidophilus (strain ATCC 700396 / NCK56 / N2 / NCFM): mraY (Q5FKV4; by sequence model)
- Lactobacillus delbrueckii subsp. bulgaricus (strain ATCC 11842 / DSM 20081 / BCRC 10696 / JCM 1002 / NBRC 13953 / NCIMB 11778 / NCTC 12712 / WDCM 00102 / Lb 14): mraY (Q1GAT7; by sequence model)
- Lactobacillus delbrueckii subsp. bulgaricus (strain ATCC BAA-365 / Lb-18): mraY (Q04B74; by sequence model)
- Lactobacillus gasseri (strain ATCC 33323 / DSM 20243 / BCRC 14619 / CIP 102991 / JCM 1131 / KCTC 3163 / NCIMB 11718 / NCTC 13722 / AM63): mraY (Q042P7; by sequence model)
- Lactobacillus helveticus (strain DPC 4571): mraY (A8YUN7; by sequence model)
- Lactobacillus johnsonii (strain CNCM I-12250 / La1 / NCC 533): mraY (Q74JY6; by sequence model)
- Lactococcus lactis subsp. cremoris (strain MG1363): mraY (A2RLT1; by sequence model)
- Lactococcus lactis subsp. cremoris (strain SK11): mraY (Q02ZY6; by sequence model)
- Lactococcus lactis subsp. lactis (strain IL1403) (Streptococcus lactis): mraY (Q9CH70; by sequence model)
- Latilactobacillus sakei subsp. sakei (strain 23K) (Lactobacillus sakei subsp. sakei): mraY (Q38XN0; by sequence model)
- Leuconostoc citreum (strain KM20): mraY (B1MXV8; by sequence model)
- Leuconostoc mesenteroides subsp. mesenteroides (strain ATCC 8293 / DSM 20343 / BCRC 11652 / CCM 1803 / JCM 6124 / NCDO 523 / NBRC 100496 / NCIMB 8023 / NCTC 12954 / NRRL B-1118 / 37Y): mraY (Q03W33; by sequence model)
- Levilactobacillus brevis (strain ATCC 367 / BCRC 12310 / CIP 105137 / JCM 1170 / LMG 11437 / NCIMB 947 / NCTC 947) (Lactobacillus brevis): mraY (Q03QH3; by sequence model)
- Ligilactobacillus salivarius (strain UCC118) (Lactobacillus salivarius): mraY (Q1WT98; by sequence model)
- Limosilactobacillus fermentum (strain NBRC 3956 / LMG 18251) (Lactobacillus fermentum): mraY (B2GB76; by sequence model)
- Limosilactobacillus reuteri (strain DSM 20016) (Lactobacillus reuteri): mraY (A5VJ31; by sequence model)
- Limosilactobacillus reuteri subsp. reuteri (strain JCM 1112) (Lactobacillus reuteri): mraY (B2G6K3; by sequence model)
- Oenococcus oeni (strain ATCC BAA-331 / PSU-1): mraY (Q04ES8; by sequence model)
- Pediococcus pentosaceus (strain ATCC 25745 / CCUG 21536 / LMG 10740 / 183-1w): mraY (Q03EY0; by sequence model)
- Staphylococcus aureus: mraY (P0C1R8; by sequence model)
- Staphylococcus aureus (strain COL): mraY (Q5HGP9; by sequence model)
- Staphylococcus aureus (strain JH1): mraY (A6U102; by sequence model)
- Staphylococcus aureus (strain JH9): mraY (A5IS68; by sequence model)
- Staphylococcus aureus (strain MRSA252): mraY (Q6GHQ3; by sequence model)
- Staphylococcus aureus (strain MSSA476): mraY (Q6GA30; by sequence model)
- Staphylococcus aureus (strain MW2): mraY (Q8NX36; by sequence model)
- Staphylococcus aureus (strain Mu3 / ATCC 700698): mraY (A7X1C2; by sequence model)
- Staphylococcus aureus (strain Mu50 / ATCC 700699): mraY (P68782; by sequence model)
- Staphylococcus aureus (strain N315): mraY (P68783; by sequence model)
- Staphylococcus aureus (strain Newman): mraY (A6QG82; by sequence model)
- Staphylococcus aureus (strain USA300 / TCH1516): mraY (A8Z3M3; by sequence model)
- Staphylococcus aureus (strain USA300): mraY (Q2FHQ5; by sequence model)
- Staphylococcus aureus (strain bovine RF122 / ET3-1): mraY (Q2YXE0; by sequence model)
- Staphylococcus carnosus (strain TM300): mraY (B9DPR2; by sequence model)
- Staphylococcus epidermidis (strain ATCC 12228 / FDA PCI 1200): mraY (Q8CPK7; by sequence model)
- Staphylococcus epidermidis (strain ATCC 35984 / DSM 28319 / BCRC 17069 / CCUG 31568 / BM 3577 / RP62A): mraY (Q5HQ10; by sequence model)
- Staphylococcus haemolyticus (strain JCSC1435): mraY (Q4L5N3; by sequence model)
- Staphylococcus saprophyticus subsp. saprophyticus (strain ATCC 15305 / DSM 20229 / NCIMB 8711 / NCTC 7292 / S-41): mraY (Q49WW4; by sequence model)
- Streptococcus agalactiae serotype III (strain NEM316): mraY (Q8E779; by sequence model)
- Streptococcus agalactiae serotype Ia (strain ATCC 27591 / A909 / CDC SS700): mraY (Q3K391; by sequence model)
- Streptococcus agalactiae serotype V (strain ATCC BAA-611 / 2603 V/R): mraY (Q8E1R5; by sequence model)
- Streptococcus equi subsp. equi (strain 4047): mraY (C0M7A5; by sequence model)
- Streptococcus equi subsp. zooepidemicus (strain H70): mraY (C0MGW1; by sequence model)
- Streptococcus equi subsp. zooepidemicus (strain MGCS10565): mraY (B4U4K1; by sequence model)
- Streptococcus gordonii (strain Challis / ATCC 35105 / BCRC 15272 / CH1 / DL1 / V288): mraY (A8AVT2; by sequence model)
- Streptococcus mutans serotype c (strain ATCC 700610 / UA159): mraY (Q8DVM4; by sequence model)
- Streptococcus pneumoniae (strain 70585): mraY (C1CBB5; by sequence model)
- Streptococcus pneumoniae (strain ATCC 700669 / Spain 23F-1): mraY (B8ZL54; by sequence model)
- Streptococcus pneumoniae (strain ATCC BAA-255 / R6): mraY (Q8DR69; by sequence model)
- Streptococcus pneumoniae (strain CGSP14): mraY (B2ISQ5; by sequence model)
- Streptococcus pneumoniae (strain Hungary19A-6): mraY (B1I956; by sequence model)
- Streptococcus pneumoniae (strain P1031): mraY (C1CIK1; by sequence model)
- Streptococcus pneumoniae (strain Taiwan19F-14): mraY (C1CPL3; by sequence model)
- Streptococcus pneumoniae serotype 19F (strain G54): mraY (B5E6Z5; by sequence model)
- Streptococcus pneumoniae serotype 2 (strain D39 / NCTC 7466): mraY (Q04MC4; by sequence model)
- Streptococcus pneumoniae serotype 4 (strain ATCC BAA-334 / TIGR4): mraY (P0CB59; by sequence model)
- Streptococcus pyogenes serotype M1: mraY (Q99YK2; by sequence model)
- Streptococcus pyogenes serotype M12 (strain MGAS2096): mraY (Q1JAG8; by sequence model)
- Streptococcus pyogenes serotype M12 (strain MGAS9429): mraY (Q1JKM0; by sequence model)
- Streptococcus pyogenes serotype M18 (strain MGAS8232): mraY (Q8NZY2; by sequence model)
- Streptococcus pyogenes serotype M2 (strain MGAS10270): mraY (Q1JFL1; by sequence model)
- Streptococcus pyogenes serotype M28 (strain MGAS6180): mraY (Q48RZ3; by sequence model)
- Streptococcus pyogenes serotype M3 (strain ATCC BAA-595 / MGAS315): mraY (P0DB42; by sequence model)
- Streptococcus pyogenes serotype M3 (strain SSI-1): mraY (P0DB43; by sequence model)
- Streptococcus pyogenes serotype M4 (strain MGAS10750): mraY (Q1J5G1; by sequence model)
- Streptococcus pyogenes serotype M49 (strain NZ131): mraY (B5XML0; by sequence model)
- Streptococcus pyogenes serotype M5 (strain Manfredo): mraY (A2RD43; by sequence model)
- Streptococcus pyogenes serotype M6 (strain ATCC BAA-946 / MGAS10394): mraY (Q5XAL6; by sequence model)
- Streptococcus sanguinis (strain SK36): mraY (A3CPZ6; by sequence model)
- Streptococcus suis (strain 05ZYH33): mraY (A4VX68; by sequence model)
- Streptococcus suis (strain 98HAH33): mraY (A4W3H1; by sequence model)
- Streptococcus thermophilus (strain ATCC BAA-250 / LMG 18311): mraY (Q5M2U9; by sequence model)
- Streptococcus thermophilus (strain ATCC BAA-491 / LMD-9): mraY (Q03J12; by sequence model)
- Streptococcus thermophilus (strain CNRZ 1066): mraY (Q5LY94; by sequence model)
- Streptococcus uberis (strain ATCC BAA-854 / 0140J): mraY (B9DV75; by sequence model)

Literature: PMID:15131133, PMID:11699883, PMID:5938956, PMID:5805290, PMID:5231417

Enzyme classification: EC 2.7.8.13, phospho-N-acetylmuramoyl-pentapeptide-transferase
Gene Ontology function: GO:0008963 phospho-N-acetylmuramoyl-pentapeptide-transferase activity
Cross-references: KEGG R05629; MetaCyc RXN-8975
Rhea entry RHEA:21920.
